A human disease entry

The disease described above: Acute encephalitis with refractory repetitive partial seizures
KEGG disease H01829
Category: Nervous system disease

Acute encephalitis with refractory, repetitive partial seizures (AERRPS) is a new epileptic syndrome mainly affecting children. AERRPS has not been perceived in Western countries, although it is widely recognized in Japan. They usually present abruptly with seizure or impaired consciousness as well as high-grade fever following antecedent infection. Seizures in AERRPS are almost exclusively of localized origin, whose semiology includes eye deviation, hemifacial twitching, hemiclonic convulsion, and autonomic manifestations. Partial seizures are brief, but repeat with increasing frequency and develop status epilepticus at nadir. It is followed by continuous transition to intractable epilepsy without a latent period. They are uniformly resistant to conventional antiepileptic drugs. In most cases, high-dose barbiturate treatment is necessary during the acute phase of the illness. Benzodiazepines, mainly midazolam, were partially effective in some patients. The pathogenesis of AERRPS is still poorly understood. It is currently suspected to represent an inflammatory disorder of the central nervous system.

[Classification]
- Human diseases in ICD-11 classification > 08 Diseases of the nervous system > Epilepsy or seizures > 8A62  Epileptic encephalopathies

[Cross-references]
- ICD-11: 8A62.Y

[References]
- Sakuma H. Acute encephalitis with refractory, repetitive partial seizures. Brain Dev 31:510-4 (2009) doi:10.1016/j.braindev.2009.02.010
- Sakuma H et al. Acute encephalitis with refractory, repetitive partial seizures (AERRPS): a peculiar form of childhood encephalitis. Acta Neurol Scand 121:251-6 (2010) doi:10.1111/j.1600-0404.2009.01198.x
